Amiloride-sensitive amine oxidase [copper-containing] (gene ABP1, UniProt P19801, HMDBP00390, locus 7q36.1); also called ABP, Amiloride-binding protein, DAO, Diamine oxidase, Histaminase, KAO, Kidney amine oxidase

Organism: Homo sapiens
EC: 1.4.3.22
Location: Secreted; extracellular space
General function: Involved in copper ion binding
Specific function: Catalyzes the degradation of compounds such as putrescine, histamine, spermine, and spermidine, substances involved in allergic and immune responses, cell proliferation, tissue differentiation, tumor formation, and possibly apoptosis. Placental DAO is thought to play a role in the regulation of the female reproductive function.
Domains: Cu_amine_oxid (PF01179), Cu_amine_oxidN2 (PF02727), Cu_amine_oxidN3 (PF02728)

Reactions
reaction R02150 (experimental data)
reaction R01151 (experimental data)
reaction R02173 (experimental data)

Associated metabolites
1,3-Diaminopropane; 3-Aminopropionaldehyde; Aminoacetone; Pyruvaldehyde; Imidazole-4-acetaldehyde; Histamine; Oleamide; Phenylacetaldehyde; Tryptamine; Indoleacetaldehyde; 3,4-Dihydroxyphenylacetaldehyde; Dopamine; Tyramine; Putrescine; 4-Aminobutyraldehyde; Calcium; Copper; Ammonia; Oxygen; Water; Hydrogen peroxide; Quinone; Spermine; Topaquinone; 5-Aminopentanal; Amiloride (PMID 10938536, 10850957); 2-Oxoarginine

Pathways
Alkaptonuria (SMP00169); Arginine and proline metabolism (map00330); Disulfiram Action Pathway (SMP00429); Dopamine beta-hydroxylase deficiency (SMP00498); Hawkinsinuria (SMP00190); Histidine metabolism (map00340); Histidine metabolism (SMP00044); Histidinemia (SMP00191); Monoamine oxidase-a deficiency (MAO-A) (SMP00533); Tryptophan metabolism (map00380); Tyrosine metabolism (map00350); Tyrosinemia Type I (SMP00218); Tyrosinemia, transient, of the newborn (SMP00494)

Gene Ontology
Biological process: response to drug; amine metabolic process; cellular response to azide; cellular response to copper ion; cellular response to copper ion starvation; cellular response to heparin; cellular response to histamine; response to antibiotic
Cellular component: plasma membrane; extracellular space; peroxisome; tight junction
Function: ion binding; cation binding; metal ion binding; binding; catalytic activity; transition metal ion binding; cofactor binding; oxidoreductase activity; quinone binding; oxidoreductase activity, acting on the ch-nh2 group of donors; oxidoreductase activity, acting on the ch-nh2 group of donors, oxygen as acceptor; copper ion binding; primary amine oxidase activity
Molecular function: zinc ion binding; calcium ion binding; copper ion binding; diamine oxidase activity; drug binding; heparin binding; histamine oxidase activity; methylputrescine oxidase activity; primary amine oxidase activity; propane-1,3-diamine oxidase activity; protein complex binding; quinone binding; receptor activity; sodium channel activity
Process: metabolic process; nitrogen compound metabolic process; oxidation reduction; amine metabolic process

References
PMID 15489334, PMID 12853948, PMID 2217167, PMID 8182053, PMID 8595053, PMID 8144586